Turmerone
KEGG compound C17494

Properties:
- Formula: C15H22O
- Exact mass: 218.1671
- Mol weight: 218.33

Cross-references:
- PubChem: 96023840
- KNApSAcK: C00011641
- NIKKAJI: J2.835.819I
